PTCH2 (patched 2)
Signalling relations curated in SPIKE. Organism: Homo sapiens.

Interacts with: SHH [PMID 9811851]; SMO [PMID 9811851]; DHH [PMID 11331587]; IHH [PMID 9811851]